EC 2.7.7.53: ATP adenylyltransferase (BRENDA) (part 2 of 2)
Reaction: ADP + ATP = phosphate + P1,P4-bis(5'-adenosyl) tetraphosphate

Protein in Acanthamoeba castellanii: studied in [Guranowski 1995, Guranowski 1988]
Substrates and products in Acanthamoeba castellanii: enzyme splits the anhydride bond between the alpha and beta phosphates by phosphorolysis [Guranowski 1995]; no activity with P1,P3-bis(5'-adenosyl) triphosphate with CH2-bridge between P1and P2 and between P3 and P4, i.e. ApCH2pCH2pA [Guranowski 1995]; P1,P3-bis(5'-adenosyl) triphosphate + phosphate -> ADP (preferred substrate) [Guranowski 1995]; P1,P3-bis(5'-adenosyl) triphosphate + phosphate -> ADP (i.e. AP3A) [Guranowski 1995, Guranowski 1988]; P1,P3-bis(5'-adenosyl) triphosphate with CF2-bridge between P1 and P2 + phosphate -> ? (low activity) [Guranowski 1995]; P1,P3-bis(5'-adenosyl) triphosphate with CF2-bridge between P1 and P2 + phosphate -> ? (ApCF2ppA, difluoromethylene group substituting the oxygen) [Guranowski 1995]; P1,P3-bis(5'-adenosyl) triphosphate with CH2-bridge between P1 and P2 + phosphate -> ? (poor substrate) [Guranowski 1995]; P1,P3-bis(5'-adenosyl) triphosphate with CH2-bridge between P1 and P2 + phosphate -> ? (i.e. ApCH2ppA, methylene group substituting the oxygen) [Guranowski 1995]; P1,P3-bis(5'-adenosyl) triphosphate with CHF-bridge between P1 and P2 + phosphate -> ? (low activity) [Guranowski 1995]; P1,P3-bis(5'-adenosyl) triphosphate with CHF-bridge between P1 and P2 + phosphate -> ? (i.e. ApCHFppA, fluoromethylene group substituting the oxygen) [Guranowski 1995]; P1,P4-bis(5'-adenosyl) tetraphosphate + phosphate -> ADP + ATP [Guranowski 1995]; P1,P4-bis(5'-adenosyl) tetraphosphate + phosphate -> ADP + ATP (i.e. Ap4A or AppppA, substrate specificity) [Guranowski 1988]
Inhibitors (-) in Acanthamoeba castellanii: P1,P3-bis(5'-adenosyl) triphosphate with CCl2-bridge between P1 and P2 (i.e. ApCCl2ppA) [Guranowski 1995]; P1,P3-bis(5'-adenosyl) triphosphate with CHCl-bridge between P1 and P2 (i.e. ApCHClppA) [Guranowski 1995]
Ki in Acanthamoeba castellanii: 0.008 mM for P1,P3-bis(5'-adenosyl) triphosphate with CHCl-bridge between P1 and P2 (pH 8.0, 30°C) [Guranowski 1995]; 0.014 mM for P1,P3-bis(5'-adenosyl) triphosphate with CCl2-bridge between P1 and P2 (pH 8.0, 30°C) [Guranowski 1995]
KM in Acanthamoeba castellanii: 0.0035 mM for P1,P3-bis(5'-adenosyl) triphosphate with CHF-bridge between P1 and P2 (pH 8.0, 30°C) [Guranowski 1995]; 0.004 mM for P1,P3-bis(5'-adenosyl) triphosphate with CF2-bridge between P1 and P2 (pH 8.0, 30°C) [Guranowski 1995]; 0.009 mM for P1,P3-bis(5'-adenosyl) triphosphate (pH 8.0, 30°C) [Guranowski 1995]; 0.012 mM for P1,P3-bis(5'-adenosyl) triphosphate with CH2-bridge between P1 and P2 (pH 8.0, 30°C) [Guranowski 1995]
Purification in Acanthamoeba castellanii: partial [Guranowski 1995]
Names used in Acanthamoeba castellanii: Ap3A/Ap4A phosphorylase [Guranowski 1995]

Protein in Dolichospermum flos-aquae: studied in [McLennan 1996]
Substrates and products in Dolichospermum flos-aquae: P1,P6-bis(5'-adenosyl) hexaphosphate is a very poor substrate [McLennan 1996]; no activity with sulfate [McLennan 1996]; P1,P2-bis(5'-adenosyl) diphosphate + phosphate -> ? (no activity) [McLennan 1996]; P1,P3-bis(5'-adenosyl) triphosphate + phosphate -> ADP [McLennan 1996]; P1,P4-bis(5'-adenosyl) tetraphosphate + arsenate -> ? (182% activity compared to phosphate) [McLennan 1996]; P1,P4-bis(5'-adenosyl) tetraphosphate + chromate <=> ? (poor substrate) [McLennan 1996]; P1,P4-bis(5'-adenosyl) tetraphosphate + molybdate <=> ? (poor substrate) [McLennan 1996]; P1,P4-bis(5'-adenosyl) tetraphosphate + phosphate -> ADP + ATP [McLennan 1996]; P1,P4-bis(5'-adenosyl) tetraphosphate + tungstate -> ? (no activity) [McLennan 1996]; P1,P4-bis(5'-adenosyl) tetraphosphate + vanadate <=> ? (225% activity compared to phosphate) [McLennan 1996]; P1,P5-bis(5'-adenosyl) pentaphosphate + phosphate -> ADP + p4A [McLennan 1996]
Metals and ions in Dolichospermum flos-aquae: Ca2+ (activates) [McLennan 1996]; Co2+ (activates) [McLennan 1996]; Mg2+ (required, most effective divalent cation) [McLennan 1996]; Mn2+ (activates) [McLennan 1996]; Zn2+ (slight activation) [McLennan 1996]
KM in Dolichospermum flos-aquae: 0.006 mM for P1,P4-bis(5'-adenosyl) tetraphosphate (pH 9.5) [McLennan 1996]
Specific activity in Dolichospermum flos-aquae: 0.037 µmol/min/mg (partially purified enzyme) [McLennan 1996]
Molecular weight in Dolichospermum flos-aquae: 32000 Da (gel filtration) [McLennan 1996]
pH optimum in Dolichospermum flos-aquae: 9 [McLennan 1996]
Purification in Dolichospermum flos-aquae: partial, 206fold [McLennan 1996]

Protein in Euglena gracilis: studied in [Guranowski 1988]
Substrates and products in Euglena gracilis: NDP + arsenate -> NMP + phosphate + ? [Guranowski 1988]; NDP + phosphate <=> phosphate + NDP [Guranowski 1988]; P1,P3-bis(5'-adenosyl) triphosphate + phosphate -> ADP (i.e. AP3A) [Guranowski 1988]; P1,P4-bis(5'-adenosyl) tetraphosphate + chromate <=> ? [Guranowski 1988]; P1,P4-bis(5'-adenosyl) tetraphosphate + molybdate <=> ? [Guranowski 1988]; P1,P4-bis(5'-adenosyl) tetraphosphate + phosphate -> ADP + ATP (i.e. Ap4A or AppppA, substrate specificity) [Guranowski 1988]; P1,P4-bis(5'-adenosyl) tetraphosphate + vanadate <=> ? [Guranowski 1988]; P1,P4-bis(5'-adenosyl) tetraphosphate with CH2-bridge between P3 and P4 + phosphate -> ? (i.e. ApppCH2pA, methylene group substituting the oxygen) [Guranowski 1988]; P1,P4-bis(5'-guanosyl) tetraphosphate + phosphate -> GDP + GTP (i.e. GP4G) [Guranowski 1988]; P1,P5-bis(5'-adenosyl) pentaphosphate + phosphate -> ADP + p4A (arsenate can replace phosphate) [Guranowski 1988]; P1,P5-bis(5'-adenosyl) pentaphosphate + phosphate -> ADP + p4A (i.e. AP5A) [Guranowski 1988]
Metals and ions in Euglena gracilis: divalent metal cations (requirement) [Guranowski 1988]; no divalent metal cation requirement for NDP-arsenolysis or NDP/phosphate-exchange reaction [Guranowski 1988]
KM in Euglena gracilis: 0.025 mM for P1,P3-bis(5'-adenosyl) triphosphate [Guranowski 1988]; 0.027 mM for P1,P4-bis(5'-adenosyl) tetraphosphate [Guranowski 1988]; 0.5 mM for phosphate [Guranowski 1988]
Molecular weight in Euglena gracilis: 30000 Da [Guranowski 1988]
pH optimum in Euglena gracilis: 8 [Guranowski 1988]
Purification in Euglena gracilis: 625fold [Guranowski 1988]

Protein in Mycobacterium avium: A0A0H3A0T9 [Honda 2015]
Substrates and products in Mycobacterium avium: P1,P3-bis(5'-adenosyl) triphosphate + phosphate -> 2 ADP (14% of the activity with P1,P4-bis(5'-adenosyl) tetraphosphate; product: major product) [Honda 2015]; P1,P4-bis(5'-adenosyl) tetraphosphate + phosphate -> ADP + ATP (product: no formation of AMP observed) [Honda 2015]; P1,P4-bis(5'-guanosyl) tetraphosphate + phosphate -> GDP + GTP (53% of the activity with P1,P4-bis(5'-adenosyl) tetraphosphate; product: major products) [Honda 2015]; P1,P5-bis(5'-adenosyl) pentaphosphate + phosphate -> ? (47% of the activity with P1,P4-bis(5'-adenosyl) tetraphosphate) [Honda 2015]; P1,P5-bis(5'-guanosyl) pentaphosphate + phosphate -> p4G + GDP (55% of the activity with P1,P4-bis(5'-adenosyl) tetraphosphate; product: major products) [Honda 2015]; P1-(5'-adenosyl)-P4-(5'-deoxythymidyl) tetraphosphate + phosphate -> ATP + dTDP (68% of the activity with P1,P4-bis(5'-adenosyl) tetraphosphate; product: or ADP + dTTP, major products) [Honda 2015]; P1-(5'-adenosyl)-P5-(5'-guanosyl) pentaphosphate + phosphate -> p4A + GDP (49% of the activity with P1,P4-bis(5'-adenosyl) tetraphosphate; product: major products) [Honda 2015]; P1-(5'-adenosyl)P4-(5'-deoxythymidyl) pentaphosphate + phosphate -> p4A + dTDP (31% of the activity with P1,P4-bis(5'-adenosyl) tetraphosphate; product: or ADP + p4dT, major products) [Honda 2015]; P1-(5'-adenosyl)P4-(5'-guanosyl) tetraphosphate + phosphate -> ATP + GDP (93% of the activity with P1,P4-bis(5'-adenosyl) tetraphosphate; product: or ADP plus GTP, major products) [Honda 2015]
Metals and ions in Mycobacterium avium: Ca2+ (2 mM, 38% of the activity with Mn2+) [Honda 2015]; Co2+ (2 mM, 89% of the activity with Mn2+) [Honda 2015]; Mg2+ (2 mM, 98% of the activity with Mn2+) [Honda 2015]; Mn2+ (2 mM, best divalent activator) [Honda 2015]
Subunits in Mycobacterium avium: x * 24500, calculated [Honda 2015]
Molecular weight in Mycobacterium avium: 24500 Da [Honda 2015]
Cloning in Mycobacterium avium: expression in Escherichia coli [Honda 2015]
Names used in Mycobacterium avium: MAV_3489 [Honda 2015]

Protein in Mycolicibacterium smegmatis: MSMEG_2932 (A0QWG3) [Honda 2015]
Substrates and products in Mycolicibacterium smegmatis: P1,P3-bis(5'-adenosyl) triphosphate + phosphate -> 2 ADP (26% of the activity with P1,P4-bis(5'-adenosyl) tetraphosphate; product: major product) [Honda 2015]; P1,P4-bis(5'-adenosyl) tetraphosphate + phosphate -> ADP + ATP (product: no formation of AMP observed) [Honda 2015]; P1,P4-bis(5'-guanosyl) tetraphosphate + phosphate -> GDP + GTP (56% of the activity with P1,P4-bis(5'-adenosyl) tetraphosphate; product: major products) [Honda 2015]; P1,P5-bis(5'-adenosyl) pentaphosphate + phosphate -> ? (44% of the activity with P1,P4-bis(5'-adenosyl) tetraphosphate) [Honda 2015]; P1,P5-bis(5'-guanosyl) pentaphosphate + phosphate -> p4G + GDP (49% of the activity with P1,P4-bis(5'-adenosyl) tetraphosphate; product: major products) [Honda 2015]; P1-(5'-adenosyl)-P5-(5'-deoxythymidyl) pentaphosphate + phosphate -> p4A + dTDP (30% of the activity with P1,P4-bis(5'-adenosyl) tetraphosphate; product: or ADP + p4dT, major products) [Honda 2015]; P1-(5'-adenosyl)P4-(5'-deoxythymidyl) tetraphosphate + phosphate -> ATP + dTDP (85% of the activity with P1,P4-bis(5'-adenosyl) tetraphosphate; product: or ADP + dTTP, major products) [Honda 2015]; P1-(5'-adenosyl)P4-(5'-guanosyl) pentaphosphate + phosphate -> p4A + GDP (30% of the activity with P1,P4-bis(5'-adenosyl) tetraphosphate; product: major products) [Honda 2015]; P1-(5'-adenosyl)P4-(5'-guanosyl) tetraphosphate + phosphate -> ATP + GDP (80% of the activity with P1,P4-bis(5'-adenosyl) tetraphosphate; product: or ADP plus GTP, major products) [Honda 2015]
Metals and ions in Mycolicibacterium smegmatis: Ca2+ (2 mM, 43% of the activity with Mn2+) [Honda 2015]; Co2+ (2 mM, 60% of the activity with Mn2+) [Honda 2015]; Mg2+ (2 mM, 97% of the activity with Mn2+) [Honda 2015]; Mn2+ (2 mM, best divalent activator) [Honda 2015]
Subunits in Mycolicibacterium smegmatis: x * 22500, calculated [Honda 2015]
Molecular weight in Mycolicibacterium smegmatis: 22500 Da (x * 22500, calculated) [Honda 2015]
Names used in Mycolicibacterium smegmatis: MEG_2932 [Honda 2015]

Protein in Mycobacterium tuberculosis H37Rv: Rv2613c (P9WMK9) [Mori 2010, Mori 2011, Mori 2015, Goetz 2017]
Natural substrates and products in Mycobacterium tuberculosis H37Rv: ADP + ATP -> phosphate + P1,P4-bis(5'-adenosyl)tetraphosphate [Goetz 2017]
Substrates and products in Mycobacterium tuberculosis H37Rv: the enzyme shows no hydrolysis of AMP-NH2, and almost no activity with adenosine tetraphosphate, ATP, ADP-ribose, ADP-glucose, guanosine tetraphosphate, guanosine 5'-triphosphate, GDP-glucose, GDP-mannose, adenylyl imidodiphosphate, and guanylyl imidodiphosphate [Mori 2010]; P1,P3-bis(5'-adenosyl) triphosphate + phosphate -> ADP (19% activity compared to P1,P4-bis(5'-adenosyl) tetraphosphate) [Mori 2010]; P1,P4-bis(5'-adenosyl) tetraphosphate + phosphate => ATP + ADP (100% activity) [Mori 2010]; P1,P4-bis(5'-guanosyl) tetraphosphate + phosphate -> GTP + GDP (107% activity compared to P1,P4-bis(5'-adenosyl) tetraphosphate) [Mori 2010]; P1,P5-bis(5'-adenosyl) pentaphosphate + phosphate -> adenosine tetraphosphate + ADP (106% activity compared to P1,P4-bis(5'-adenosyl) tetraphosphate) [Mori 2010]; P1,P4-bis(5'-adenosyl) tetraphosphate + phosphate -> ADP + ATP [Mori 2011]; P1,P4-bis(5'-adenosyl)tetraphosphate + phosphate -> ADP + ATP [Mori 2015]; P1,P4-bis(5'-guanosyl) tetraphosphate + phosphate -> GTP + GDP (wild-type, 107% of the rate with P1,P4-bis(5'-adenosyl) tetraphosphate, mutant A149Del 53%, respectively) [Mori 2015]; P1,P5-bis(5'-adenosyl)pentaphosphate + phosphate -> ? (wild-type, 106% of the rate with P1,P4-bis(5'-adenosyl) tetraphosphate, mutant A149Del 290%, respectively) [Mori 2015]; P1,P6-bis(5'-adenosyl)hexaphosphate + phosphate -> ? (wild-type, 25% of the rate with P1,P4-bis(5'-adenosyl) tetraphosphate, very poor substrate for mutant A149Del, respectively) [Mori 2015]; P1-(5'-adenosyl)P4-(5'-guanosyl) tetraphosphate + phosphate -> ATP + GDP (wild-type, 100% of the rate with P1,P4-bis(5'-adenosyl) tetraphosphate, mutant A149Del 67%, respectively) [Mori 2015]

Protein in Chlorella vulgaris: green alga [McLennan 1994]
Substrates and products in Chlorella vulgaris: ADP + ATP <=> P1,P4-bis(5'-adenosyl) tetraphosphate + phosphate [McLennan 1994]; no activity with sulfate [McLennan 1994]; P1,P4-bis(5'-adenosyl) tetraphosphate + arsenate -> ? [McLennan 1994]; P1,P4-bis(5'-adenosyl) tetraphosphate + phosphate <=> ADP + ATP [McLennan 1994]
Specific activity in Chlorella vulgaris: 0.00096 µmol/min/mg (crude cell extract, P1,P4-bis(5'-adenosyl) tetraphosphate-phosphorolysis) [McLennan 1994]
pH optimum in Chlorella vulgaris: 8 (assay at) [McLennan 1994]
Temperature optimum in Chlorella vulgaris: 25 °C (assay at, P1,P4-bis(5'-adenosyl) tetraphosphate-phosphorolysis) [McLennan 1994]
Names used in Chlorella vulgaris: Ap4A phosphorylase [McLennan 1994]

Protein in Scenedesmus basiliensis: green alga [McLennan 1994]
Substrates and products in Scenedesmus basiliensis: ADP + ATP <=> P1,P4-bis(5'-adenosyl) tetraphosphate + phosphate [McLennan 1994]; no activity with sulfate [McLennan 1994]; P1,P4-bis(5'-adenosyl) tetraphosphate + arsenate -> ? [McLennan 1994]; P1,P4-bis(5'-adenosyl) tetraphosphate + phosphate <=> ADP + ATP [McLennan 1994]
Specific activity in Scenedesmus basiliensis: 0.0012 µmol/min/mg (crude cell extract, P1,P4-bis(5'-adenosyl) tetraphosphate-phosphorolysis) [McLennan 1994]
pH optimum in Scenedesmus basiliensis: 8 (assay at) [McLennan 1994]
Temperature optimum in Scenedesmus basiliensis: 25 °C (assay at, P1,P4-bis(5'-adenosyl) tetraphosphate-phosphorolysis) [McLennan 1994]
Names used in Scenedesmus basiliensis: Ap4A phosphorylase [McLennan 1994]

Protein in Scenedesmus quadricauda: green alga [McLennan 1994]
Substrates and products in Scenedesmus quadricauda: ADP + ATP <=> P1,P4-bis(5'-adenosyl) tetraphosphate + phosphate [McLennan 1994]; no activity with sulfate [McLennan 1994]; P1,P4-bis(5'-adenosyl) tetraphosphate + arsenate -> ? [McLennan 1994]; P1,P4-bis(5'-adenosyl) tetraphosphate + phosphate <=> ADP + ATP [McLennan 1994]
Specific activity in Scenedesmus quadricauda: 0.00014 µmol/min/mg (crude cell extract, P1,P4-bis(5'-adenosyl) tetraphosphate-phosphorolysis) [McLennan 1994]
pH optimum in Scenedesmus quadricauda: 8 (assay at) [McLennan 1994]
Temperature optimum in Scenedesmus quadricauda: 25 °C (assay at, P1,P4-bis(5'-adenosyl) tetraphosphate-phosphorolysis) [McLennan 1994]
Names used in Scenedesmus quadricauda: Ap4A phosphorylase [McLennan 1994]

Protein in Mycobacterium avium 104: A0A0H3A0T9 [Honda 2015]
Substrates and products in Mycobacterium avium 104: P1,P3-bis(5'-adenosyl) triphosphate + phosphate -> 2 ADP (14% of the activity with P1,P4-bis(5'-adenosyl) tetraphosphate; product: major product) [Honda 2015]; P1,P4-bis(5'-adenosyl) tetraphosphate + phosphate -> ADP + ATP (product: no formation of AMP observed) [Honda 2015]; P1,P4-bis(5'-guanosyl) tetraphosphate + phosphate -> GDP + GTP (53% of the activity with P1,P4-bis(5'-adenosyl) tetraphosphate; product: major products) [Honda 2015]; P1,P5-bis(5'-adenosyl) pentaphosphate + phosphate -> ? (47% of the activity with P1,P4-bis(5'-adenosyl) tetraphosphate) [Honda 2015]; P1-(5'-adenosyl)P4-(5'-guanosyl) tetraphosphate + phosphate -> ATP + GDP (93% of the activity with P1,P4-bis(5'-adenosyl) tetraphosphate; product: or ADP plus GTP, major products) [Honda 2015]

Protein in Mycolicibacterium smegmatis ATCC 700084: MSMEG_2932 (A0QWG3) [Honda 2015]
Substrates and products in Mycolicibacterium smegmatis ATCC 700084: P1,P3-bis(5'-adenosyl) triphosphate + phosphate -> 2 ADP (26% of the activity with P1,P4-bis(5'-adenosyl) tetraphosphate; product: major product) [Honda 2015]; P1,P4-bis(5'-adenosyl) tetraphosphate + phosphate -> ADP + ATP (product: no formation of AMP observed) [Honda 2015]; P1,P4-bis(5'-guanosyl) tetraphosphate + phosphate -> GDP + GTP (56% of the activity with P1,P4-bis(5'-adenosyl) tetraphosphate; product: major products) [Honda 2015]; P1,P5-bis(5'-adenosyl) pentaphosphate + phosphate -> ? (44% of the activity with P1,P4-bis(5'-adenosyl) tetraphosphate) [Honda 2015]; P1-(5'-adenosyl)P4-(5'-guanosyl) tetraphosphate + phosphate -> ATP + GDP (80% of the activity with P1,P4-bis(5'-adenosyl) tetraphosphate; product: or ADP plus GTP, major products) [Honda 2015]

Protein in Saccharomyces cerevisiae CGY 339: studied in [Avila 1990]
Substrates and products in Saccharomyces cerevisiae CGY 339: P1,P2-bis(5'-adenosyl) diphosphate + phosphate -> ? (i.e. AP2A) [Avila 1990]; P1,P3-bis(5'-adenosyl) triphosphate + phosphate -> ADP (i.e. AP3A) [Avila 1990]; P1,P4-bis(5'-adenosyl) tetraphosphate + phosphate -> ADP + ATP [Avila 1990]

Protein in Synechococcus sp.: studied in [McLennan 1996]
Substrates and products in Synechococcus sp.: P1,P4-bis(5'-adenosyl) tetraphosphate + phosphate -> ADP + ATP [McLennan 1996]
Molecular weight in Synechococcus sp.: 39000 Da (gel filtration) [McLennan 1996]

Protein in Trichormus variabilis: studied in [McLennan 1996]
Substrates and products in Trichormus variabilis: P1,P4-bis(5'-adenosyl) tetraphosphate + phosphate -> ADP + ATP [McLennan 1996]
Molecular weight in Trichormus variabilis: 32000 Da (gel filtration) [McLennan 1996]

Protein in Mycobacterium tuberculosis ATCC 25618: Rv2613c (P9WMK9) [Goetz 2017]
Natural substrates and products in Mycobacterium tuberculosis ATCC 25618: ADP + ATP -> phosphate + P1,P4-bis(5'-adenosyl)tetraphosphate [Goetz 2017]

References:
[McLennan 1994] McLennan, A.G.; Mayers, E.; Hankin, S.; Thorne, N.M.; Prescott, M.; Powls, R. The green alga Scenedesmus obliquus contains both diadenosine 5',5'''-P1,P4-tetraphosphate (asymmetrical) pyrophosphohyrolase and phosphorylase activities (1994), Biochem. J., 300, 183-189.
[Guranowski 1995] Guranowski, A.; Starzynska, E.; Gzik, L.; Langston, S.P.; Brown, P.; Blackburn, G.M. Methylene and halomethylene analogues of diadenosine 5'5'''-P1,P3-triphosphate (ApppA) as substrates or inhibitors of ApppA-degrading enzymes (1995), Nucleosides Nucleotides, 14, 731-734.
[Avila 1990] Avila, D.M.; Kaushal, V.; Barnes, L.D. Immunoaffinity chromatography of diadenosine 5,5-P1,P4-tetraphosphate phosphorylase from Saccharomyces cerevisiae (1990), Biotechnol. Appl. Biochem., 12, 276-283.
[Guranowski 1988] Guranowski, A.; Starzynska, E.; Wasternack, C. Specific phosphorylase from Euglena gracilis splits diadenosine 5',5'''-P1,P4-tetraphosphate (Ap4A) and diadenosine 5',5'''-P1,P3-tetraphosphate (Ap3A) (1988), Int. J. Biochem., 20, 449-455.
[McLennan 1996] McLennan, A.G.; Mayers, E.; Adams, D.G. Anabaena flos-aquae and other cyanobacteria possess diadenosine 5',5"'-P1,P4-tetraphosphate (Ap4A) phosphorylase activity (1996), Biochem. J., 320, 795-800.
[Mori 2010] Mori, S.; Shibayama, K.; Wachino, J.; Arakawa, Y. Purification and molecular characterization of a novel diadenosine 5',5'''-P1,P4-tetraphosphate phosphorylase from Mycobacterium tuberculosis H37Rv (2010), Protein Expr. Purif., 69, 99-105.
[Mori 2011] Mori, S.; Shibayama, K.; Wachino, J.; Arakawa, Y. Structural insights into the novel diadenosine 5',5'''-P1,P4-tetraphosphate phosphorylase from Mycobacterium tuberculosis H37Rv (2011), J. Mol. Biol., 410, 93-104.
[Mori 2015] Mori, S.; Kim, H.; Rimbara, E.; Arakawa, Y.; Shibayama, K. Roles of Ala-149 in the catalytic activity of diadenosine tetraphosphate phosphorylase from Mycobacterium tuberculosis H37Rv (2015), Biosci. Biotechnol. Biochem., 79, 236-238.
[Honda 2015] Honda, N.; Kim, H.; Rimbara, E.; Kato, A.; Shibayama, K.; Mori, S. Purification and functional characterization of diadenosine 5,5'-P(1),P(4)-tetraphosphate phosphorylases from Mycobacterium smegmatis and Mycobacterium avium (2015), Protein Expr. Purif., 112, 37-42.
[Goetz 2017] Goetz, K.H.; Hacker, S.M.; Mayer, D.; Duerig, J.N.; Stenger, S.; Marx, A. Inhibitors of the diadenosine tetraphosphate phosphorylase Rv2613c of Mycobacterium tuberculosis (2017), ACS Chem. Biol., 12, 2682-2689 .